T helper 1 Activation Pathway
Epigenetic Modifications of White Blood Cell DNA Caused by Transient Fetal Infection with Bovine Viral Diarrhea Virus. Hana Van Campen, et al. Viruses. 2024 May;16(5). PMC11125956, F7

T helper 1 Activation Pathway. There were 173 genes in this pathway with 6 downregulated (or hypermethylated) and 7 upregulated (or hypomethylated) genes. This T helper 1 Pathway overlaps on the upper right-hand side with the T helper cell Pathway described in Figure 8. Genes are predicted to change as indicated in the Prediction Legend (Figure 6)

Possible Homo sapiens genes, matched automatically to the figure's text: IL27, IL18, CD8A, ICOSLG, CD86, CD80, IFNG, GRB2, ICOS, VAV1, PRKCQ, IFNAR1, IL27RA, SOCS1, IL18R1, KLRD1, KLRC1, MAP2K6, CD274, LGALS9, HAVCR2, SOCS3, IL6, TBX21, STAT3, STAT1, STAT4, GATA3, NFIL3, MIR146A, MIR21, MIR155, MIR29A, IFNG-AS1, CCR5, CD4, APCS, IL2, CXCR3, TNFSF11
